A compound

Properties
- Formula: C17H18N2O6S
- Exact mass: 378.0886
- Mol weight: 378.40

Classification
- Prodrugs [br08324.html]

Name of this compound: Carbenicillin
KEGG compound C06869

Comment
- Same as: D07614

Cross-references
- CAS: 4697-36-3
- PubChem: 9086
- ChEBI: 3393
- J-GLOBAL: J3.066J
